Regulon: GcvA regulon
Organism: Shewanella loihica PV-4
Source: RegPrecise 3
Regulator type: Transcription factor
Regulation mode: activator (repressor)
Size: 8 genes in 5 operons
Method: comparative genomics reconstruction; positions are relative to the first gene's start codon
Biological process: Glycine metabolism
Effector: Glycine
Regulator family: LysR
Regulator locus tag: Shew_2764
Regulog: GcvA - Shewanellaceae

Regulated operons:
- gcvA-Shew_2763. Site: ATTAGAAAAACTAAT at -38 (score 5.6). Genes: gcvA (Shew_2764): Glycine cleavage system transcriptional activator GcvA; Shew_2763: hypothetical protein.
- SO2753. Site: ATTAGtaTtTCTAAT at -336 (score 5.6). Genes: SO2753 (Shew_1522): Prolyl endopeptidase (EC 3.4.21.26).
- sdaA. Site: TTGAAAAAAACTAAT at -184 (score 4.1). Genes: sdaA (Shew_1625): L-serine dehydratase 1 (EC 4.3.1.17).
- gcvT-gcvH-gcvP. Site: ATGAGAAAAAGTAAT at -371 (score 4.8). Genes: gcvT (Shew_3064): Aminomethyltransferase (glycine cleavage system T protein) (EC 2.1.2.10); gcvH (Shew_3063): Glycine cleavage system H protein; gcvP (Shew_3062): Glycine dehydrogenase [decarboxylating] (glycine cleavage system P protein) (EC 1.4.4.2).
- SO3342. Site: ATTAAAAAATCTAAT at -97 (score 5.1). Genes: SO3342 (Shew_1154): putative membrane protein.
